mir129-2 (ZFIN:ZDB-MIRNAG-081211-7)
GO-CAM causal activity model. Organism: Danio rerio.

Annotated activities:
- dre-mir-129-2 acts causally upstream of or within cilium assembly [mutant phenotype: PMID 22684256]
- dre-mir-129-2 acts causally upstream of or within left/right axis specification [mutant phenotype: PMID 22684256]